MNXR114367: 3-[(4R)-4-hydroxycyclohexa-1,5-dien-1-yl]-2-oxopropanoate isomerase

Reaction: 3-[(4R)-4-hydroxycyclohexa-1,5-dien-1-yl]-2-oxopropanoate (MNXM145736) = 3-[(1E,4R)-4-hydroxycyclohex-2-en-1-ylidene]pyruvate (MNXM162628)
Mass and charge balanced.
EC numbers: 5.3.3.19 (3-[(4R)-4-hydroxycyclohexa-1,5-dien-1-yl]-2-oxopropanoate isomerase)

The same reaction in each source database:
- KEGG R11065 (3-[(4R)-4-hydroxycyclohexa-1,5-dien-1-yl]-2-oxopropanoate isomerase): 3-[(4R)-4-Hydroxycyclohexa-1,5-dien-1-yl]-2-oxopropanoate <=> 3-[(1E,4R)-4-Hydroxycyclohex-2-en-1-ylidene]-2-oxopropanoate
- MetaCyc RXN-16264: 3-[(4R)-4-hydroxycyclohexa-1,5-dien-1-yl]-2-oxopropanoate => 3-[(1E,4R)-4-hydroxycyclohex-2-en-1-ylidene]-2-oxopropanoate
- Rhea 33819: 3-[(4R)-4-hydroxycyclohexa-1,5-dien-1-yl]-2-oxopropanoate = 3-[(1E,4R)-4-hydroxycyclohex-2-en-1-ylidene]pyruvate
- ModelSEED rxn43772: 3-[(4R)-4-hydroxycyclohexa-1,5-dien-1-yl]-2-oxopropanoate = 3-[(1E,4R)-4-hydroxycyclohex-2-en-1-ylidene]-2-oxopropanoate
